Immune suppressive nature of CIN-induced inflammation
The multifaceted role of chromosomal instability in cancer and its microenvironment. Samuel F. Bakhoum, et al. Cell. 2018 Sep 6;174(6):1347-1360. PMC6136429, F5

Whereas most tumors retain functional copies of the cGAS and STING coding genes (A) tumor cells have been shown capable of suppressing type I interferon signaling through a variety of mechanisms (B). Chromosome segregation errors can promote chromosome 9p loss, which harbors the interferon gene cluster. Furthermore, they activate the p38 MAP-kinase pathway, which has been found to selectively inhibit ISG induction without affecting other STING-dependent inflammatory signaling, such as the SASP. Therefore, the consequences of cGAS-STING activation in cancer are context-dependent (C); acute STING activation in normal cells or near-diploid tumors is likely to exhibit an anti-tumor effect through the activation of type I interferon signaling, cellular senescence, and ensuing T-cell mediated immunity. As tumors become progressively chromosomally unstable, they adapt to tolerate chronic cGAS-STING signaling in response to cytosolic DNA by downregulating downstream interferon signaling and instead maintaining alternative pathways that promote tumorigenesis, senescence bypass, therapeutic resistance, and metastasis.

Possible Homo sapiens genes, matched automatically to the figure's text: MAPK12, PDXP, IFNA1, IFNA2, IFNA4, MAPK14, MAPK11, MAPK13, IFNA7, IFNA10, IFNW1, IFNK, NFKB1, IFNB1, IFNA5, IFNA6, IFNA14, IFNA8, CGAS, IFNA13, IFNA16, IFNA21, IFNA17
